Reaction: alpha-Neup5Ac-(2->8)-alpha-Neup5Ac-(2->8)-alpha-Neup5Ac (CHEBI:72328) => N-acetyl-2,7-anhydro-alpha-neuraminic acid (CHEBI:28695) + alpha-Neup5Ac-(2->8)-alpha-Neup5Ac (CHEBI:62097)

Catalytic residues:
- Asp318 (Asp318 in PDB 1sll chain A, CATH 2.120.10.10): electrostatic stabiliser, proton acceptor, proton donor
- Glu595 (Glu595 in PDB 1sll chain A, CATH 2.120.10.10): electrostatic stabiliser
- Tyr713 (Tyr713 in PDB 1sll chain A, CATH 2.120.10.10): electrostatic stabiliser

Mechanism proposal 1 (rating 3 of 3): In the first step, O2 of the substrate acquires a proton and leaves. Asp 318 either provides this proton directly or stabilises a proton from the solvent in the vicinity. The resulting positively charged oxocarbonium intermediate is stabilised by the negative side chains of Asp 318 and Glu 595, and also by a lone pair from the phenolic OH of Tyr 713. In the second step, the C7 hydroxyl attacks the oxocarbonium ion at C2. Asp 318 acts as a general base to deprotonate the attacking hydroxyl group.
Step 1. Asp 318 protonates O2 of the substrate this causes the C2-O2 bond to be broken. The resulting oxocarbonium intermediate is stabilized by Asp 318, Glu595 and Tyr713.
Step 2. The C7 hydroxyl attacks the oxocarbonium ion at C2, Asp 318 acts as a general base deprotonating the hydroxyl. Leading to the second product being formed.
Chemical components: intramolecular nucleophilic addition, overall product formed, native state of enzyme regenerated, heterolysis, overall reactant used, proton transfer
References: (PMID:7628705); (PMID:9878409)

The enzyme is anhydrosialidase (EC 4.2.2.15), M-CSA entry 612. Reference protein:  (Q27701) of Macrobdella decora (North American medicinal leech) (Hirudo decora).
Intramolecular trans-sialidase (IT-sialidase) specifically cleaves the terminal N-acetyl-neuraminic acid-alpha-2-3-Galactose linkage in sialoglyco-conjugates. The released product is 2,7-anhydro-N-acetyl-neuraminic acid, indicating that the enzyme carries out an intramolecular reaction mechanism. This is in contrast to the hydrolytic sialidases whose product is free N-acetyl-neuraminic acid.
